# Tinyatoxin
KEGG compound C09201

## Properties
- Formula: C36H38O8
- Exact mass: 598.2567
- Mol weight: 598.68

## Classification
- Phytochemical compounds > Terpenoids > Diterpenoids (C20) > Daphnanes

## Cross-references
- CAS: 58821-95-7
- PubChem: 11392
- ChEBI: 9603
- KNApSAcK: C00003492
- NIKKAJI: J13.222E
